MNXR179989: Aminoacyl-tRNA aminoacylhydrolase

Reaction: ADP + N-Substituted amino acid + tRNA = N-Substituted aminoacyl-tRNA + H2O
Not balanced or not checked.
EC numbers: 3.1.1.29 (peptidyl-tRNA hydrolase)

The same reaction in each source database:
- ModelSEED rxn31678 (Aminoacyl-tRNA aminoacylhydrolase; R04238_c): H2O + N-Substituted aminoacyl-tRNA = ADP + tRNA + N-Substituted amino acid
